Ortholog: prefoldin subunit 1
KEGG ortholog K09548
Symbol: PFDN1

[Functional classification]
- KEGG Orthology (KO) > Brite Hierarchies > Protein families: genetic information processing > Chaperones and folding catalysts
- Chaperones and folding catalysts > Heat shock proteins > GimC

[Genes in model organisms]
- Homo sapiens (human): PFDN1
- Mus musculus (house mouse): Pfdn1
- Drosophila melanogaster (fruit fly): Pfdn1
- Caenorhabditis elegans (nematode): pfd-1
- Saccharomyces cerevisiae (budding yeast): PFD1
- Arabidopsis thaliana (thale cress): PFD1
- Rattus norvegicus (rat): Pfdn1
- Danio rerio (zebrafish): pfdn1
- Schizosaccharomyces pombe (fission yeast): pfd1
- Oryza sativa japonica (Japanese rice): 4329310

[References]
- Lundin VF et al. Efficient chaperone-mediated tubulin biogenesis is essential for cell division and cell migration in C. elegans. Dev Biol 313:320-34 (2008) PMID:18062952
